S-Adenosylmethionine
Mus musculus, Comparative Toxicogenomics Database, MeSH D012436

S-Adenosylmethionine results in decreased expression of mRNA:
- Adgre4, Adgre5, Afp, Casp12, Fcgr1, Fgl2, Gbp2, H2-Eb1, Ifi44l, Il2rg, Il36g, Klf6, Ndrg1, Pfn2, Ptgs1, Rnasel (PMID 18098314)

S-Adenosylmethionine results in increased expression of mRNA:
- Atf3, Psmb8 (PMID 18098314)

S-Adenosylmethionine results in increased activity of protein:
- Alad (PMID 9559101)

Interactions in context:
- S-Adenosylmethionine inhibits the reaction [Dicarbethoxydihydrocollidine results in increased expression of AFP mRNA] (PMID 18098314)
- AHR protein results in decreased abundance of S-Adenosylmethionine (PMID 29416063)
- PEMT protein promotes the reaction [AHR protein results in decreased abundance of S-Adenosylmethionine] (PMID 29416063)
- ATP7B protein mutant form promotes the reaction [Betaine results in increased abundance of S-Adenosylmethionine] (PMID 22945834)
- S-Adenosylmethionine inhibits the reaction [Acetaminophen results in decreased activity of CAT protein] (PMID 22683606)
- S-Adenosylmethionine inhibits the reaction [Carbon Tetrachloride results in increased expression of COL1A2 mRNA] (PMID 15983038)
- S-Adenosylmethionine inhibits the reaction [SP1 protein binds to COL1A2 promoter] (PMID 15983038)
- S-Adenosylmethionine inhibits the reaction [TGFB1 protein binds to COL1A2 promoter] (PMID 15983038)
- S-Adenosylmethionine inhibits the reaction [Acetaminophen affects the localization of CYCS protein] (PMID 22683606)
- S-Adenosylmethionine inhibits the reaction [Acetaminophen results in decreased expression of CYP2E1 protein] (PMID 22683606)
- S-Adenosylmethionine promotes the reaction [Carbon Tetrachloride results in decreased expression of and results in decreased activity of CYP2E1 protein] (PMID 15983038)
- S-Adenosylmethionine inhibits the reaction [Dicarbethoxydihydrocollidine results in increased expression of DNMT3A mRNA] (PMID 18098314)
- FGF19 protein results in increased abundance of S-Adenosylmethionine (PMID 29416063)
- GCLM protein mutant form results in decreased abundance of S-Adenosylmethionine (PMID 38830566)
- S-Adenosylmethionine inhibits the reaction [Acetaminophen results in decreased activity of GSR protein] (PMID 22683606)
- S-Adenosylmethionine inhibits the reaction [Dicarbethoxydihydrocollidine results in increased expression of GSTM2 mRNA] (PMID 18098314)
- [Progesterone co-treated with S-Adenosylmethionine] results in increased methylation of HAND2 promoter (PMID 30892605)
- S-Adenosylmethionine inhibits the reaction [Progesterone results in increased expression of HAND2 mRNA] (PMID 30892605)
- S-Adenosylmethionine inhibits the reaction [Dicarbethoxydihydrocollidine results in increased expression of HDAC9 mRNA] (PMID 18098314)
- S-Adenosylmethionine inhibits the reaction [fumonisin B1 results in increased expression of IFNG mRNA] (PMID 17080400)
- S-Adenosylmethionine inhibits the reaction [fumonisin B1 results in increased expression of IL1B mRNA] (PMID 17080400)
- S-Adenosylmethionine inhibits the reaction [fumonisin B1 results in increased expression of IL2 mRNA] (PMID 17080400)
- S-Adenosylmethionine inhibits the reaction [fumonisin B1 results in increased expression of IL6 mRNA] (PMID 17080400)
- S-Adenosylmethionine inhibits the reaction [Dicarbethoxydihydrocollidine results in increased expression of KLF6 mRNA] (PMID 18098314)
- S-Adenosylmethionine inhibits the reaction [fumonisin B1 results in increased expression of LTB mRNA] (PMID 17080400)
- S-Adenosylmethionine inhibits the reaction [TGFB1 protein results in increased phosphorylation of MAPK1 protein] (PMID 15983038)
- S-Adenosylmethionine inhibits the reaction [TGFB1 protein results in increased phosphorylation of MAPK3 protein] (PMID 15983038)
- MAT1A affects the abundance of S-Adenosylmethionine (PMID 12060674)
- MAT1A protein results in increased chemical synthesis of S-Adenosylmethionine (PMID 8373829)
- MAT2A protein results in increased chemical synthesis of S-Adenosylmethionine (PMID 8373829)
- MTHFD1 protein results in increased abundance of S-Adenosylmethionine (PMID 19033438)
- NR0B2 protein results in increased abundance of S-Adenosylmethionine (PMID 29416063)
- S-Adenosylmethionine inhibits the reaction [Lipopolysaccharides results in increased expression of PDE4B mRNA] (PMID 21266552)
- [S-Adenosylmethionine inhibits the reaction [Lipopolysaccharides results in increased expression of PDE4B mRNA]] which results in increased abundance of Cyclic AMP (PMID 21266552)
- [[S-Adenosylmethionine inhibits the reaction [Lipopolysaccharides results in increased expression of PDE4B mRNA]] which results in increased abundance of Cyclic AMP] inhibits the reaction [Lipopolysaccharides results in increased expression of TNF protein] (PMID 21266552)
- S-Adenosylmethionine inhibits the reaction [Lipopolysaccharides results in increased activity of RELA protein] (PMID 21266552)
- SLC19A1 protein affects the abundance of S-Adenosylmethionine (PMID 15705887)
- S-Adenosylmethionine inhibits the reaction [Acetaminophen results in decreased activity of SOD1 protein] (PMID 22683606)
- S-Adenosylmethionine inhibits the reaction [Acetaminophen results in decreased activity of SOD2 protein] (PMID 22683606)
- S-Adenosylmethionine inhibits the reaction [Carbon Tetrachloride results in increased expression of TGFB1 protein] (PMID 15983038)
- S-Adenosylmethionine inhibits the reaction [Dicarbethoxydihydrocollidine results in increased expression of UBD mRNA] (PMID 18098314)
- S-Adenosylmethionine inhibits the reaction [monobutyl phthalate results in increased expression of VIM mRNA] (PMID 26745512)
- S-Adenosylmethionine inhibits the reaction [monobutyl phthalate results in increased expression of VIM protein] (PMID 26745512)

Effects on cell and tissue processes:
- [Doxorubicin affects amino acid metabolic process] which results in increased abundance of S-Adenosylmethionine, in Heart (PMID 36100043)
- S-Adenosylmethionine inhibits the reaction [[[Tetrachlorodibenzodioxin results in increased activity of AHR protein] which results in decreased CD8-positive, alpha-beta T cell activation] which results in decreased defense response to virus], in T-Lymphocytes, Cytotoxic (PMID 36847456)
- [[Benzo(a)pyrene co-treated with 4-(N-methyl-N-nitrosamino)-1-(3-pyridyl)-1-butanone] affects metabolic process] which affects the abundance of S-Adenosylmethionine, in Feces (PMID 33939976)
- [GW 4064 results in increased one-carbon metabolic process] which results in increased abundance of S-Adenosylmethionine, in Liver (PMID 29416063)
- NR0B2 protein promotes the reaction [[GW 4064 results in increased one-carbon metabolic process] which results in increased abundance of S-Adenosylmethionine], in Liver (PMID 29416063)
- [[Streptozocin co-treated with Dietary Fats] affects one-carbon metabolic process] which results in increased abundance of S-Adenosylmethionine, in Liver (PMID 29127188)
- S-Adenosylmethionine results in decreased response to oxidative stress (PMID 20413874)
- [[APOE protein affects the susceptibility to Dietary Fats] which affects S-adenosylmethionine metabolic process] which affects the abundance of S-Adenosylmethionine, in Plasma (PMID 28475147)
- S-Adenosylmethionine inhibits the reaction [fumonisin B1 results in increased sphingosine biosynthetic process], in Liver (PMID 17080400)
